Relations of Homo sapiens MIR4757 in Comparative Toxicogenomics Database, through Pathway Commons

MIR4757 is affected by sodium arsenite [PMID 34032870].